MNXR154963: Transport of Prostaglandin J2, Lactate Antiport

Reaction: (S)-lactate (MNXM1371363) [side 1] + prostaglandin J2 (MNXM7704) [side 2] = (S)-lactate (MNXM1371363) [side 2] + prostaglandin J2 (MNXM7704) [side 1]
Mass and charge balanced. Transport between compartments.
Compounds:
- (S)-lactate (MNXM1371363; chebi:16651), C3H5O3, charge -1, SMILES C[C@H](O)C(=O)[O-]
- prostaglandin J2 (MNXM7704; chebi:133396), C20H29O4, charge -1, SMILES CCCCC[C@H](O)/C=C/[C@H]1C(=O)C=C[C@@H]1C/C=C\CCCC(=O)[O-]

The same reaction in each source database:
- BiGG C05957t (Transport of Prostaglandin J2, Lactate Antiport): L-Lactate [cytosol] + Prostaglandin J2 [extracellular] = L-Lactate [extracellular] + Prostaglandin J2 [cytosol]
